CCL2/CCR2 axis in the pathogenesis of COVID-19 and possible Treatments: All options on the Table
Role of CCL2/CCR2 axis in the pathogenesis of COVID-19 and possible Treatments: All options on the Table. Mitra Ranjbar, et al. Int Immunopharmacol. 2022 Dec;113:109325-109325. PMC9561120, F1

CCL2/CCR2 signaling pathway. The ligation of CCL2 to CCR2 can activate various signaling pathways such as JAK/STAT, MAPK and NFKB, which finally induces the expression of various genes by activating transcription factors, leading to cell proliferation, migration of immune cells such as monocytes and macrophages, expression of inflammatory mediators, and hyperinflammation.
